# Pcdhb20
Organism: Mus musculus

Ligands in cell-cell communication lists:
- Pcdhb20: listed by CellChatDB v2, ConnectomeDB2025; PCDH signalling; cell-cell contact; PMID 35253643, 32694982, 25171406